Carbohydrate Metabolism in Pseudomonas aeruginosa UCBPP-PA14
Subsystem of Pseudomonas aeruginosa PA14 (BioModels MODEL2205090001), a genome-scale metabolic model of Pseudomonas aeruginosa UCBPP-PA14. It holds 1 reaction and 1 gene.
The model assigns no subsystems; reactions are grouped by the KEGG pathway of their KEGG reaction, so a group may be only a fragment of its pathway.

1. 1,4-beta-D-Glucan glucohydrolase (rxn00222), EC 3.2.1.21
   CELB + H2O -> 2 D-Glucose  (cytosol)
   Genes: PA14_42230